MIR4690 (Homo sapiens): relations recorded in Comparative Toxicogenomics Database

MIR4690 is affected by sodium arsenite [PMID 29207610]; toluene [PMID 28245982].